Relations of Homo sapiens CKS1B in HumanCyc, through Pathway Commons
These relations were computed from reaction records, so a cited paper may support only one of the underlying steps.

CKS1B catalyses a step that follows the step catalysed by OGA [PMID 11788610].